MNXR102129: O antigen polymerase 7 periplasm

Reaction: Undecaprenyl-diphosphate-galactose-rhamnose-mannose-abequose (MNXM1094367) + Undecaprenyl-diphosphate-O-antigene-7x (MNXM148553) = undecaprenyl diphosphate (MNXM1364680) + Undecaprenyl-diphosphate-O-antigene-8x (MNXM148554)
Not balanced or not checked.

The same reaction in each source database:
- BiGG OAP7pp (O antigen polymerase 7 periplasm): H+ + Undecaprenyl diphosphate + Undecaprenyl-diphosphate-O-antigene-8x = Undecaprenyl-diphosphate-galactose-rhamnose-mannose-abequose + Undecaprenyl-diphosphate-O-antigene-7x
